TREM2 activated by APOE. (Human)
Organism: Homo sapiens
Type: Gene Ontology causal activity model

Activities in causal order:
1. receptor ligand activity, enabled by APOE [direct assay: PMID 27477018]
   input: TREM2 [PMID 27477018]
   occurs in: extracellular region [PMID 30333625]
   part of: cellular response to lipoprotein particle stimulus [PMID 27477018]
   directly positively regulates (+) step 2 (TREM2 transmembrane signaling receptor activity) [direct assay: PMID 27477018]
2. transmembrane signaling receptor activity, enabled by TREM2 [direct assay: PMID 30333625]
   input: TYROBP [PMID 29518356]
   occurs in: plasma membrane (part of microglial cell) [PMID 27477018]
   part of: cellular response to lipoprotein particle stimulus [PMID 27477018]
   directly positively regulates (+) step 3 (TYROBP protein-macromolecule adaptor activity) [direct assay: PMID 29518356]
3. protein-macromolecule adaptor activity, enabled by TYROBP [direct assay: PMID 23459077]
   input: SYK [PMID 23459077]
   occurs in: plasma membrane (part of microglial cell) [PMID 23459077]
   part of: cellular response to amyloid-beta [PMID 23459077]
   directly positively regulates (+) step 4 (SYK protein tyrosine kinase activity) [direct assay: PMID 23459077]
4. protein tyrosine kinase activity, enabled by SYK [sequence similarity: GO_REF:0000024]
   occurs in: cytoplasm (part of microglial cell) [GO_REF:0000024]
   part of: cellular response to amyloid-beta [PMID 29518356]

Gene products: APOE, SYK, TREM2, TYROBP